Decreased, Lymphocytes leads to Suppression, Immune system
Key event relationship 390, AOP-Wiki
Upstream event: Decreased, Lymphocytes
Downstream event: Suppression, Immune system

Part of:
- Glucocorticoid Receptor Activation Leading to Increased Disease Susceptibility (AOP 14)